Left side:
- glyoxal: CHEBI:34779; formula C2H2O2, charge 0; SMILES O=CC=O
- dGTP [dGTP(4−)]: CHEBI:61429; formula C10H12N5O13P3, charge -4; SMILES Nc1nc2c(ncn2[C@H]2C[C@H](O)[C@@H](COP(=O)([O-])OP(=O)([O-])OP(=O)([O-])[O-])O2)c(=O)[nH]1
Right side:
- N(2)-(1-hydroxy-2-oxoethyl)-dGTP [N2-(1-hydroxy-2-oxoethyl)-dGTP(4−)]: CHEBI:141572; formula C12H14N5O15P3, charge -4; SMILES O=CC(O)Nc1nc2c(ncn2[C@H]2C[C@H](O)[C@@H](COP(=O)([O-])OP(=O)([O-])OP(=O)([O-])[O-])O2)c(=O)[nH]1
Reaction SMILES (left to right): [H]C(=O)C([H])=O.N/C1=N/C2=C(N=CN2[C@H]2C[C@H](O)[C@@H](COP(=O)([O-])OP(=O)([O-])OP(=O)([O-])[O-])O2)C(=O)N1>>[H]C(=O)C(O)N/C1=N/C2=C(N=CN2[C@H]2C[C@H](O)[C@@H](COP(=O)([O-])OP(=O)([O-])OP(=O)([O-])[O-])O2)C(=O)N1
Status: approved, chemically balanced.

Literature: PMID:23334546, PMID:28596309, PMID:18533367

These participants make up RHEA:57216: glyoxal + dGTP = N(2)-(1-hydroxy-2-oxoethyl)-dGTP
Comment: This reaction can occur spontaneously.
